Comparative transcriptome analysis identified important genes and regulatory pathways for flower color variation in Paphiopedilum hirsutissimum
Comparative transcriptome analysis identified important genes and regulatory pathways for flower color variation in Paphiopedilum hirsutissimum. Xiuling Li, et al. BMC Plant Biol. 2021;21:495. PMC8549352, F5

Overview of anthocyanin biosynthesis pathway and involvement of differentially expressed genes (DEGs) in Paphiopedilum hirsutissimum flower. Heatmaps were generated using Log2FC based on FPKM values and the DEGs encoding specific enzymes are denoted in blue color. In scale bar, red color shows upregulation, white color shows downregulation, and orange color means no change. Phenylalanine ammonia lyase (PAL), 4-coumarateCoA ligase (4CL), chalcone synthase (CHS), chalcone isomerase (CHI), flavone 3-hydroxylase (F3H), flavonol synthase (FLS), dihydroflavonol reductase (DFR), and UDP-flavonoid glucosyl transferase (UFGT), and leucoanthocyanidin dioxygenase (LDOX). NL, normal labellum; NP, normal petal; AL, albino labellum; AP, albino petal
